Organism: Arabidopsis thaliana
Source: AraCyc PMN 17

Reactions in order:
1. (2E,6E)-farnesyl pyrophosphate => (E,E)-α-farnesene + pyrophosphate (EC 4.2.3.46)
   enzyme: alpha-farnesene synthase, encoded by AT4G16730
   enzyme: (E,E)-α-farnesene synthase, encoded by TPS03 (AT4G16740); evidence: PMID 20463089, 12624761. Note: The TPS03 terpene synthase from the Col ecotype of Arabidopsis thaliana is a multifunctional enzyme capable of acting on both geranyl pyrophosphate and (2E,6E)-farnesyl pyrophosphate during in vitro assays. However, it appears that the enzyme has more activity as an (E,E)-α-farnesene synthase in vivo. This may be due to substrate availability based on the subcellular localization of the enzyme. TPS03 does not have any putative N-terminal plastid transit peptide that would direct it to the choloroplast, nor does it have any other obvious motifs that would cause it to be targeted to another organelle. In fact, a cytoplasmic localization was suggested by a GFP fusion protein containing the first 50 amino acids of TPS03. The pools of the (E,E)-α-farnesene precursor (2E,6E)-farnesyl pyrophosphate derived from the methylerythritol phosphate pathway I are much higher in the chloroplast than the pools of FPP [PMID 20463089]. Transcripts for the TPS03 gene are upregulated in Col leaves following treatment with the jasmonic acid mimic coronalon or in response to the insect Plutella xylostella. TPS03 transcripts can also be detected in flowers [PMID 20463089]. Maximum enzyme activity was achieved in the presence of Mg2+, whereas 40 mM K+ did not influence enzymatic activity [PMID 20463089]. Interestingly, two different ecotypes of Arabidopsis thaliana show genetic and enzymatic changes at this locus. The Ws ecotype encodes a non-functional protein at the corresponding locus and produces a different range of volatile emissions [PMID 20463089]. On the other hand, a very similar protein is encoded in the genome of the C24 ecotype of Arabidopsis thaliana. It differs only at one amino acid, with a phenylalanine replacing serine 267 in the Col protein sequence. However, its substrate specificity seems quite different [PMID 20463089]. E-β-ocimene is the main product generated by the C24 TPS03 enzyme (94%). Trace amounts of the related acyclic monoterpenes (Z)-β-ocimene (4%) and myrcene (2%) were also found to be synthesized [PMID 12624761]. However, in marked contrast to the Col TPS03 enzyme, the C24 TPS03 does not appear to have (E,E)-α-farnesene synthase activity [PMID 12624761, 20463089]. The pI of the Ws version of the protein was determined to be 6.65 [PMID 12624761]. A partial sequence for the C24 ecotype sequence can be obtained at UniProt.
2. (2E,6E)-farnesyl pyrophosphate => (E)-β-farnesene + pyrophosphate (EC 4.2.3.47)
   enzyme: beta-farnesene synthase, encoded by AT1G70080, AT2G37140, AT1G31950, AT3G14490, AT1G33750, AT3G29410
   enzyme: (E)-β-farnesene synthase, encoded by AT5G44630; located in cytosol; evidence: PMID 15918888. Note: The terpene synthase coded by AT5G44630 in Arabidopsis thaliana produces a large number of volatile sesquiterpenes from farnesyl diphosphate. The variety of products can be accounted for by rearrangements in unstable intermediates[PMID 15918888]. The major products are (+)-α-barbatene and (+)-thujopsene, while 11 other identified compounds and a number of unidentified compounds are also produced[PMID 15918888].
3. (2E,6E)-farnesyl pyrophosphate => (Z,E)-α-farnesene + pyrophosphate (EC 4.2.3)
   no enzyme is linked to this step in the database
   follows step 1

Genes (9): TPS02, TPS03, AT1G70080, AT2G37140, AT5G44630, AT1G31950, AT3G14490, AT1G33750, AT3G29410

The pathway described above is: farnesene biosynthesis

Identifier: PWY-5725
Pathway class: Sesquiterpenoid Biosynthesis
Linked pathways: (2E,6E)-farnesyl pyrophosphate -> trans, trans-farnesyl pyrophosphate biosynthesis
References: PMID 15918888, 15896363, 1798765, 14740213, 22895337

Summary:
Supporting evidence for this pathway in Arabidopsis thaliana col: Enzyme(s) that catalyzes one or more of the key reactions in this pathway were predicted in Arabidopsis thaliana col. Summary from MetaCyc: The C15 isoprenoid farnesenes are a group of closely related sesquiterpenoids that occur as α- and β- isomers. The α-farnesene can exist in four isomeric forms, (E,E)-α-farnesene, (E,Z), (Z,Z), and (Z,E)-α-farnesene, of these, the most abundant one is (E,E)-α-farnesene. The (E)-β-farnesene is the only naturally occurring one. (E,E)-α-farnesene is produced by a number of plant tissues in response to herbivory, wounding, pathogen and general defense [PMID 15896363]. However, (E,E)-α-farnesene is also emitted as an attractant in codling moth and is a sex pheromone in mice [PMID 1798765]. (E)-β-farnesene on the other hand is regarded as an alarm pheromone of aphids and wild potato (S. barthaultii) releases this compound from its trichomes as a defense against aphids. Biosynthesis of (E,E)-α-farnesene has been extensively studied in apples as they cause a serious physiological condition called scald, affecting the commercial aspects of fruit storage and marketability [PMID 14740213]. Accumulation of (E,E)-α-farnesene occurs in the the epidermal and hypodermal cell layers of fruits, and high levels are reported in the epicuticular coating of scald-susceptible apples during the first weeks of storage [PMID 14740213]. Farnesenes are synthesized via the mevalonate pathway I (eukaryotes and bacteria) through trans, trans-farnesyl pyrophosphate biosynthesis and the final, rate limiting enzyme (farnesene synthase - this pathway) converts (2E,6E)-farnesyl pyrophosphate into farnesene. Farnesene is also naturally produced by Saccharomyces cerevisiae via the mevalonate pathway. It can be chemically hydrogenated to produce farnesane which is being evaluated as a potential biofuel [PMID 22895337].
